# Arginine vasopressin receptor 2 (gene AVPR2, UniProt C5HF06, BMDBP01634, locus Xq28)

Organism: Bos taurus
Type: enzyme
Specific function: Involved in renal water reabsorption. Receptor for arginine vasopressin. The activity of this receptor is mediated by G proteins which activate adenylate cyclase.

## Associated metabolites
L-Arginine; Vasopressin